Pathway: chorismate biosynthesis
Organism: Baumannia cicadellinicola subsp. Homalodisca coagulata

Class: Metabolic intermediate biosynthesis

Sub-pathway: chorismate from D-erythrose 4-phosphate and phosphoenolpyruvate
Step 2 of 7: 3-dehydroquinate synthase, gene aroB (BCI_0023), UniProt Q1LU62, EC 4.2.3.4
  7-phospho-2-dehydro-3-deoxy-D-arabino-heptonate = 3-dehydroquinate + phosphate [RHEA:21968]
  Cofactors: Co(2+), Zn(2+), NAD(+)
  Location: Cytoplasm
  Evidence for the pathway: by sequence model
Step 5 of 7: Shikimate kinase, gene aroK (BCI_0024), UniProt Q1LU61, EC 2.7.1.71
  shikimate + ATP = 3-phosphoshikimate + ADP + H(+) [RHEA:13121]
  Cofactors: Mg(2+)
  Location: Cytoplasm
  Function: Catalyzes the specific phosphorylation of the 3-hydroxyl group of shikimic acid using ATP as a cosubstrate.
  Evidence for the pathway: by sequence model
Step 6 of 7: 3-phosphoshikimate 1-carboxyvinyltransferase, gene aroA (BCI_0253), UniProt Q1LTL1, EC 2.5.1.19
  3-phosphoshikimate + phosphoenolpyruvate => 5-O-(1-carboxyvinyl)-3-phosphoshikimate + phosphate [RHEA:21256]
  Location: Cytoplasm
  Function: Catalyzes the transfer of the enolpyruvyl moiety of phosphoenolpyruvate (PEP) to the 5-hydroxyl of shikimate-3-phosphate (S3P) to produce enolpyruvyl shikimate-3-phosphate and inorganic phosphate.
  Evidence for the pathway: by sequence model
Step 7 of 7: Chorismate synthase, gene aroC (BCI_0361), UniProt Q1LTA9, EC 4.2.3.5
  5-O-(1-carboxyvinyl)-3-phosphoshikimate = chorismate + phosphate [RHEA:21020]
  Cofactors: FMNH2
  Function: Catalyzes the anti-1,4-elimination of the C-3 phosphate and the C-6 proR hydrogen from 5-enolpyruvylshikimate-3-phosphate (EPSP) to yield chorismate, which is the branch point compound that serves as the starting substrate for the three terminal pathways of aromatic amino acid biosynthesis. This reaction introduces a second double bond into the aromatic ring system.
  Evidence for the pathway: by sequence model
